Pathway figure: Wnt/Beta-catenin signaling cascade in Parkinson's disease
Paper: Role of Astrocytic Dysfunction in the Pathogenesis of Parkinson's Disease Animal Models from a Molecular Signaling Perspective. Lucas Udovin, et al. Neural Plast. 2020;2020:1859431. PMC7029263, F1
Automatic matches of the figure's words to Homo sapiens gene names (unchecked): LRP6, LRP5, GSK3B, APC, CTNNB1, LEF1
Automatic matches of the figure's words to Mus musculus gene names (unchecked): Lrp6, Lrp5, Gsk3b, Apc, Ctnnb1, Lef1

Caption: Wnt/β-catenin signaling cascade in Parkinson's disease. Upon insult, Wnt/β-catenin activation stimulates neurogenesis in mouse models of Parkinson's and Alzheimer's diseases. In mammalians, the signaling pathway is activated when the Wnt ligand binds to its Frizzled (FZD) receptor. The protein complex of FZD, LRP5/6, CK1, and GSK-3β marks β-catenin protein for degradation in the proteasome. Unless β-catenin undergoes degradation, it will be translocated to the nucleus to regulate the proliferation and survival of dopaminergic neurons.
